picolinic acid
Rattus norvegicus, Comparative Toxicogenomics Database, MeSH C030614

Picolinic acid results in increased expression of mRNA:
- Insr, Ucp3 (PMID 19283340)

Picolinic acid results in decreased expression of mRNA:
- Ubc (PMID 20013160)

Interactions in context:
- [picolinic acid co-treated with Linoleic Acids, Conjugated] results in increased expression of ADIPOQ protein (PMID 17199723)
- picolinic acid inhibits the reaction [Cisplatin results in increased expression of BAX protein] (PMID 20817559)
- picolinic acid inhibits the reaction [Cisplatin results in increased expression of HSPD1 protein] (PMID 20817559)
- picolinic acid promotes the reaction [INS1 protein results in increased expression of IGF1 mRNA] (PMID 20013160)
- picolinic acid promotes the reaction [INS1 protein results in increased expression of IGF1R mRNA] (PMID 20013160)
- picolinic acid promotes the reaction [INS1 protein results in decreased expression of UBC mRNA] (PMID 20013160)
- picolinic acid inhibits the reaction [Streptozocin results in decreased expression of NFE2L2 protein] (PMID 22790776)
- picolinic acid inhibits the reaction [Streptozocin results in decreased expression of NFKBIA protein] (PMID 22790776)
- picolinic acid inhibits the reaction [Cisplatin results in increased expression of TNF protein] (PMID 20817559)
- picolinic acid inhibits the reaction [Streptozocin results in increased secretion of TNF protein] (PMID 17854708)

Effects on cell and tissue processes:
- picolinic acid results in increased necrotic cell death, in Brain (PMID 34555453)
- picolinic acid inhibits the reaction [Sodium Selenite results in increased reactive oxygen species metabolic process], in Liver (PMID 24140496)
